MNXR121837: RXN-6268.c

Reaction: betaine aldehyde (MNXM457) + H2O (WATER) = betaine aldehyde hydrate (MNXM7131)
Mass and charge balanced.
Compounds:
- betaine aldehyde (MNXM457; chebi:15710), C5H12NO, charge 1, SMILES C[N+](C)(C)CC=O
- H2O (WATER; mnx:WATER), H2O, charge 0, SMILES [H]O[H]
- betaine aldehyde hydrate (MNXM7131; chebi:15870), C5H14NO2, charge 1, SMILES C[N+](C)(C)CC(O)O

The same reaction in each source database:
- MetaCyc RXN-6268: betaine aldehyde hydrate <=> betaine aldehyde + H2O
- ModelSEED rxn24144 (RXN-6268.c): Betaine aldehyde hydrate = H2O + Betaine aldehyde
- ModelSEED rxn33070 (RXN-6268; rxn1198_x): Betaine aldehyde hydrate = H2O + Betaine aldehyde
